Pathway: L-methionine biosynthesis via de novo pathway
Organism: Carboxydothermus hydrogenoformans (strain ATCC BAA-161 / DSM 6008 / Z-2901)

Class: Amino-acid biosynthesis

Sub-pathway: O-acetyl-L-homoserine from L-homoserine
Step 1 of 1: Homoserine O-acetyltransferase, gene metXA (CHY_1903), UniProt Q3AAW2, EC 2.3.1.31
  L-homoserine + acetyl-CoA = O-acetyl-L-homoserine + CoA [RHEA:13701]
  Location: Cytoplasm
  Evidence for the pathway: by sequence model
